a medium-chain (2E)-enoyl-CoA + NADPH + H(+) = a medium-chain 2,3-saturated fatty acyl-CoA + NADP(+)
Rhea reaction RHEA:87667

Participants:
- a medium-chain (2E)-enoyl-CoA [medium-chain 2,3-trans-enoyl CoA(4−)]: CHEBI:83726; formula C24H33N7O17P3SR, charge -4; SMILES */C=C/C(=O)SCCNC(=O)CCNC(=O)[C@H](O)C(C)(C)COP(=O)([O-])OP(=O)([O-])OC[C@H]1O[C@@H](n2cnc3c(N)ncnc32)[C@H](O)[C@@H]1OP(=O)([O-])[O-]
- NADPH [NADPH(4−)]: CHEBI:57783; formula C21H26N7O17P3, charge -4; SMILES NC(=O)C1=CN([C@@H]2O[C@H](COP(=O)([O-])OP(=O)([O-])OC[C@H]3O[C@@H](n4cnc5c(N)ncnc54)[C@H](OP(=O)([O-])[O-])[C@@H]3O)[C@@H](O)[C@H]2O)C=CC1
- H(+) [hydron]: CHEBI:15378; formula H, charge 1; SMILES [H+]
- a medium-chain 2,3-saturated fatty acyl-CoA [medium-chain 3-substituted propanoyl-CoA(4−)]: CHEBI:83723; formula C24H35N7O17P3SR, charge -4; SMILES *CCC(=O)SCCNC(=O)CCNC(=O)[C@H](O)C(C)(C)COP(=O)([O-])OP(=O)([O-])OC[C@H]1O[C@@H](n2cnc3c(N)ncnc32)[C@H](O)[C@@H]1OP(=O)([O-])[O-]
- NADP(+) [NADP(3−)]: CHEBI:58349; formula C21H25N7O17P3, charge -3; SMILES NC(=O)c1ccc[n+]([C@@H]2O[C@H](COP(=O)([O-])OP(=O)([O-])OC[C@H]3O[C@@H](n4cnc5c(N)ncnc54)[C@H](OP(=O)([O-])[O-])[C@@H]3O)[C@@H](O)[C@H]2O)c1
Status: approved, chemically balanced.
Specific form of: a (2E)-enoyl-CoA + NADPH + H(+) = a 2,3-saturated acyl-CoA + NADP(+) (RHEA:33763)
General form of 4 reaction(s):
- (2E)-octenoyl-CoA + NADPH + H(+) = octanoyl-CoA + NADP(+) (RHEA:44952)
- (2E)-hexenoyl-CoA + NADPH + H(+) = hexanoyl-CoA + NADP(+) (RHEA:44956)
- (2E)-decenoyl-CoA + NADPH + H(+) = decanoyl-CoA + NADP(+) (RHEA:44960)
- (2E)-dodecenoyl-CoA + NADPH + H(+) = dodecanoyl-CoA + NADP(+) (RHEA:44964)

Literature: PMID:10811639
